Organism: Homo sapiens

Complexes listed under this subunit:
[this subunit] x2 [PDB; PDB:6hcz]

Subunit: ZNRD2